Caption: Metabolic pathway of norepinephrine (NE) and dopamine (DA) conversion to DOPEGAL and DOPAL by monoamine oxidase (MAO). These molecules are further processed by aldehyde dehydrogenase (ALDH) and aldehyde reductase (AR) to nontoxic dihydroxyphenylglycol (DHPG) and 3,4-dihydroxyphenylacetic acid (DOPAC). Dysregulation of ALDH and AR leads to accumulation of DOPEGAL and DOPAL, which can form covalent cross-links with biological nucleophiles leading to disease states
Paper: Spatiotemporal Imaging
of Catechol Aldehydes in Neural
Tissue. John M. Talbott, et al. JACS Au. 2025 Apr 28;5(4). PMC12041959, F1
Pathway figure: Metabolic pathway of norepinephrine (NE) and dopamine (DA) conversion to DOPEGAL and DOPAL by monoamine oxidase (MAO)
